Trans-cinnamate biosynthesis in Prunus avium (Cherry) (Cerasus avium)

Class: Phenylpropanoid metabolism

Sub-pathway: trans-cinnamate from L-phenylalanine
Step 1 of 1: Phenylalanine ammonia-lyase 1, gene PAL1, UniProt O64963, EC 4.3.1.24
  L-phenylalanine = (E)-cinnamate + NH4(+) [RHEA:21384]
  Location: Cytoplasm
  Evidence for the pathway: curator inference
